ACP5: pathway-derived functional interactions
Reactome functional interaction network. Organism: Homo sapiens.

- ACP5 is acted on by [expression control] NFKB1, SPI1.